# CcpN regulon

Organism: Streptococcus dysgalactiae subsp. equisimilis GGS_124
Source: RegPrecise 3
Regulator type: Transcription factor
Regulation mode: repressor
Size: 3 genes in 1 operons
Method: comparative genomics reconstruction; positions are relative to the first gene's start codon

Regulated operons:
- yqfL-ccpN-ppdK. Site: ATATAATGTACCATATATAAT at -174 (score 5.4). Genes: yqfL (SDEG_1842): Predicted phosphotransferase; ccpN (SDEG_1841): Gluconeogenesis transcriptional regulator CcpN, CcpN family; ppdK (SDEG_1840): Pyruvate phosphate dikinase (EC 2.7.9.1).

Biological process: Gluconeogenesis
Regulator family: CcpN
Regulator locus tag: SDEG_1842
Regulog: CcpN - Streptococcaceae
